# ribulose-bisphosphate carboxylase large chain
KEGG ortholog K01601
Symbol: rbcL, cbbL
EC: 4.1.1.39

Reactions catalysed:
  D-Ribulose 1,5-bisphosphate + CO2 + H2O <=> 2 3-Phospho-D-glycerate (R00024)
  D-Ribulose 1,5-bisphosphate + Oxygen <=> 3-Phospho-D-glycerate + 2-Phosphoglycolate (R03140)

Pathways:
  Glyoxylate and dicarboxylate metabolism (map00630)
  Carbon fixation in photosynthetic organisms (map00710)
  Metabolic pathways (map01100)
  Biosynthesis of secondary metabolites (map01110)
  Microbial metabolism in diverse environments (map01120)
  Carbon metabolism (map01200)

Modules:
  Reductive pentose phosphate cycle (Calvin cycle) (M00165)
  Photorespiration (M00532)
  Pentose bisphosphate pathway (nucleoside degradation), archaea, nucleoside/NMP => 3-PGA/glycerone phosphate (M00968)

Functional classification:
  Enzymes > 4. Lyases > 4.1  Carbon-carbon lyases > 4.1.1  Carboxy-lyases > 4.1.1.39  ribulose-bisphosphate carboxylase

Genes in model organisms:
  Arabidopsis thaliana (thale cress): rbcL
  Oryza sativa japonica (Japanese rice): rbcL
  Synechocystis sp. PCC 6803: rbcL

Cross-references:
  COG: COG1850
  GO: 0016984

References:
  Horken KM and Tabita FR. Closely related form I ribulose bisphosphate carboxylase/oxygenase molecules that possess different CO2/O2 substrate specificities. Arch Biochem Biophys 361:183-94 (1999) PMID:9882445
